MNXR206835: reaction in the MetaNetX namespace

Reaction: D-glucuronate (MNXM1105765) + ezetimibe (MNXM1370156) = SCH 488128 (MNXM1560740) + H2O (WATER)
Mass and charge balanced.
Compounds:
- D-glucuronate (MNXM1105765; chebi:58720), C6H9O7, charge -1, SMILES O=C([O-])[C@H]1OC(O)[C@H](O)[C@@H](O)[C@@H]1O
- ezetimibe (MNXM1370156; chebi:49040), C24H21F2NO3, charge 0, SMILES O=C1[C@H](CC[C@H](O)C2=CC=C(F)C=C2)[C@@H](C2=CC=C(O)C=C2)N1C1=CC=C(F)C=C1
- SCH 488128 (MNXM1560740; vmhM:sch_488128), C30H28F2NO9, charge -1, SMILES O=C(O)[C@@H]1OC(O[C@@H](CC[C@H]2C(=O)N(C3=CC=C(F)C=C3)[C@@H]2C2=CC=C([O-])C=C2)C2=CC=C(F)C=C2)[C@@H](O)[C@H](O)[C@H]1O
- H2O (WATER; mnx:WATER), H2O, charge 0, SMILES [H]O[H]

The same reaction in each source database:
- VMH SCH_488128_GLCAASE: Water + SCH 488128 => D-glucuronate + Ezetimibe
- VMH SCH_488128_GLCAASEe: Water + SCH 488128 => D-glucuronate + Ezetimibe
- VMH SCH_488128_GLCAASEepp: Water + SCH 488128 => D-glucuronate + Ezetimibe
